Deoxycholic Acid (part 6 of 11)
Homo sapiens, Comparative Toxicogenomics Database, MeSH D003840

- [Cyclosporine co-treated with Glycochenodeoxycholic Acid co-treated with Deoxycholic Acid co-treated with Chenodeoxycholic Acid co-treated with Glycodeoxycholic Acid co-treated with Glycocholic Acid] results in decreased expression of GSTM1 mRNA (PMID 32152650)
- [nefazodone co-treated with Glycochenodeoxycholic Acid co-treated with Deoxycholic Acid co-treated with Chenodeoxycholic Acid co-treated with Glycodeoxycholic Acid co-treated with Glycocholic Acid] results in decreased expression of GSTM1 mRNA (PMID 32152650)
- [Cyclosporine co-treated with Glycochenodeoxycholic Acid co-treated with Deoxycholic Acid co-treated with Chenodeoxycholic Acid co-treated with Glycodeoxycholic Acid co-treated with Glycocholic Acid] results in decreased expression of GSTM2 mRNA (PMID 32152650)
- [nefazodone co-treated with Glycochenodeoxycholic Acid co-treated with Deoxycholic Acid co-treated with Chenodeoxycholic Acid co-treated with Glycodeoxycholic Acid co-treated with Glycocholic Acid] results in decreased expression of GSTM2 mRNA (PMID 32152650)
- [Atazanavir Sulfate co-treated with Glycochenodeoxycholic Acid co-treated with Deoxycholic Acid co-treated with Chenodeoxycholic Acid co-treated with Glycodeoxycholic Acid co-treated with Glycocholic Acid] results in decreased expression of GSTM4 mRNA (PMID 32152650)
- [Cyclosporine co-treated with Glycochenodeoxycholic Acid co-treated with Deoxycholic Acid co-treated with Chenodeoxycholic Acid co-treated with Glycodeoxycholic Acid co-treated with Glycocholic Acid] results in decreased expression of GSTM4 mRNA (PMID 32152650)
- [nefazodone co-treated with Glycochenodeoxycholic Acid co-treated with Deoxycholic Acid co-treated with Chenodeoxycholic Acid co-treated with Glycodeoxycholic Acid co-treated with Glycocholic Acid] results in decreased expression of GSTM4 mRNA (PMID 32152650)
- gamma-Glu-S-BzCys-PhGly diethyl ester inhibits the reaction [GSTP1 protein results in increased susceptibility to Deoxycholic Acid] (PMID 15300575)
- GSTP1 protein results in increased susceptibility to Deoxycholic Acid (PMID 15300575)
- [Glycochenodeoxycholic Acid co-treated with Deoxycholic Acid co-treated with Chenodeoxycholic Acid co-treated with Glycodeoxycholic Acid co-treated with Glycocholic Acid co-treated with 6-hydroxy-5-((p- sulfophenyl)azo)-2-naphthalenesulfonic acid disodium salt] results in decreased expression of GSTT1 mRNA (PMID 33819548)
- [Glycochenodeoxycholic Acid co-treated with Deoxycholic Acid co-treated with Chenodeoxycholic Acid co-treated with Glycodeoxycholic Acid co-treated with Glycocholic Acid co-treated with Acetaminophen] results in decreased expression of GSTT1 mRNA (PMID 33819548)
- [Glycochenodeoxycholic Acid co-treated with Deoxycholic Acid co-treated with Chenodeoxycholic Acid co-treated with Glycodeoxycholic Acid co-treated with Glycocholic Acid co-treated with Tartrazine] results in decreased expression of GSTT1 mRNA (PMID 33819548)
- [Glycochenodeoxycholic Acid co-treated with Deoxycholic Acid co-treated with Chenodeoxycholic Acid co-treated with Glycodeoxycholic Acid co-treated with Glycocholic Acid co-treated with Triclosan] results in decreased expression of GSTT1 mRNA (PMID 33819548)
- GUCA1A protein results in decreased susceptibility to Deoxycholic Acid (PMID 12507930)
- [Glycochenodeoxycholic Acid co-treated with Deoxycholic Acid co-treated with Chenodeoxycholic Acid co-treated with Glycodeoxycholic Acid co-treated with Glycocholic Acid co-treated with Acetaminophen] results in decreased expression of HACL1 mRNA (PMID 33819548)
- [Glycochenodeoxycholic Acid co-treated with Deoxycholic Acid co-treated with Chenodeoxycholic Acid co-treated with Glycodeoxycholic Acid co-treated with Glycocholic Acid co-treated with Atazanavir Sulfate] results in decreased expression of HACL1 mRNA (PMID 33819548)
- [Glycochenodeoxycholic Acid co-treated with Deoxycholic Acid co-treated with Chenodeoxycholic Acid co-treated with Glycodeoxycholic Acid co-treated with Glycocholic Acid] results in decreased expression of HAO2 mRNA (PMID 34589561)
- [Triclosan co-treated with Glycochenodeoxycholic Acid co-treated with Deoxycholic Acid co-treated with Chenodeoxycholic Acid co-treated with Glycodeoxycholic Acid co-treated with Glycocholic Acid] results in decreased expression of HAO2 mRNA (PMID 34589561)
- [Triclosan co-treated with Glycochenodeoxycholic Acid co-treated with Deoxycholic Acid co-treated with Chenodeoxycholic Acid co-treated with Glycodeoxycholic Acid co-treated with Glycocholic Acid] results in increased expression of HERC6 mRNA (PMID 34589561)
- [Cyclosporine co-treated with Glycochenodeoxycholic Acid co-treated with Deoxycholic Acid co-treated with Chenodeoxycholic Acid co-treated with Glycodeoxycholic Acid co-treated with Glycocholic Acid] results in increased expression of HERPUD1 mRNA (PMID 32152650)
- [nefazodone co-treated with Glycochenodeoxycholic Acid co-treated with Deoxycholic Acid co-treated with Chenodeoxycholic Acid co-treated with Glycodeoxycholic Acid co-treated with Glycocholic Acid] results in increased expression of HERPUD1 mRNA (PMID 32152650)
- Deoxycholic Acid inhibits the reaction [Cholera Toxin results in increased expression of HGF protein] (PMID 15802798)
- [Glycochenodeoxycholic Acid co-treated with Deoxycholic Acid co-treated with Chenodeoxycholic Acid co-treated with Glycodeoxycholic Acid co-treated with Glycocholic Acid co-treated with 6-hydroxy-5-((p- sulfophenyl)azo)-2-naphthalenesulfonic acid disodium salt] results in decreased expression of HGF mRNA (PMID 33819548)
- [Glycochenodeoxycholic Acid co-treated with Deoxycholic Acid co-treated with Chenodeoxycholic Acid co-treated with Glycodeoxycholic Acid co-treated with Glycocholic Acid co-treated with Acetaminophen] results in decreased expression of HGF mRNA (PMID 33819548)
- [Glycochenodeoxycholic Acid co-treated with Deoxycholic Acid co-treated with Chenodeoxycholic Acid co-treated with Glycodeoxycholic Acid co-treated with Glycocholic Acid co-treated with Atazanavir Sulfate] results in decreased expression of HGF mRNA (PMID 33819548)
- [Glycochenodeoxycholic Acid co-treated with Deoxycholic Acid co-treated with Chenodeoxycholic Acid co-treated with Glycodeoxycholic Acid co-treated with Glycocholic Acid co-treated with Cyclosporine] results in decreased expression of HGF mRNA (PMID 33819548)
- [Glycochenodeoxycholic Acid co-treated with Deoxycholic Acid co-treated with Chenodeoxycholic Acid co-treated with Glycodeoxycholic Acid co-treated with Glycocholic Acid co-treated with nefazodone] results in decreased expression of HGF mRNA (PMID 33819548)
- [Glycochenodeoxycholic Acid co-treated with Deoxycholic Acid co-treated with Chenodeoxycholic Acid co-treated with Glycodeoxycholic Acid co-treated with Glycocholic Acid] results in decreased expression of HGF mRNA (PMID 33819548)
- [Glycochenodeoxycholic Acid co-treated with Deoxycholic Acid co-treated with Chenodeoxycholic Acid co-treated with Glycodeoxycholic Acid co-treated with Glycocholic Acid co-treated with Acetaminophen] results in decreased expression of HMGCR mRNA (PMID 33819548)
- [Glycochenodeoxycholic Acid co-treated with Deoxycholic Acid co-treated with Chenodeoxycholic Acid co-treated with Glycodeoxycholic Acid co-treated with Glycocholic Acid co-treated with Cyclosporine] results in decreased expression of HMGCR mRNA (PMID 33819548)
- [Acetaminophen co-treated with Glycochenodeoxycholic Acid co-treated with Deoxycholic Acid co-treated with Chenodeoxycholic Acid co-treated with Glycodeoxycholic Acid co-treated with Glycocholic Acid] results in decreased expression of HMGCS2 mRNA (PMID 34589561)
- [Tartrazine co-treated with Glycochenodeoxycholic Acid co-treated with Deoxycholic Acid co-treated with Chenodeoxycholic Acid co-treated with Glycodeoxycholic Acid co-treated with Glycocholic Acid] results in decreased expression of HMGCS2 mRNA (PMID 34589561)
- [Cyclosporine co-treated with Glycochenodeoxycholic Acid co-treated with Deoxycholic Acid co-treated with Chenodeoxycholic Acid co-treated with Glycodeoxycholic Acid co-treated with Glycocholic Acid] results in increased expression of HMOX1 mRNA (PMID 32152650)
- HMOX1 protein results in decreased susceptibility to Deoxycholic Acid (PMID 21362092)
- MTF1 protein affects the reaction [Deoxycholic Acid results in increased expression of HMOX1 mRNA] (PMID 32661532)
- [Acetaminophen co-treated with Glycochenodeoxycholic Acid co-treated with Deoxycholic Acid co-treated with Chenodeoxycholic Acid co-treated with Glycodeoxycholic Acid co-treated with Glycocholic Acid] results in decreased expression of HNMT mRNA (PMID 34589561)
- [Glycochenodeoxycholic Acid co-treated with Deoxycholic Acid co-treated with Chenodeoxycholic Acid co-treated with Glycodeoxycholic Acid co-treated with Glycocholic Acid co-treated with 6-hydroxy-5-((p- sulfophenyl)azo)-2-naphthalenesulfonic acid disodium salt] results in decreased expression of HPX mRNA (PMID 33819548)
- [Glycochenodeoxycholic Acid co-treated with Deoxycholic Acid co-treated with Chenodeoxycholic Acid co-treated with Glycodeoxycholic Acid co-treated with Glycocholic Acid co-treated with Acetaminophen] results in decreased expression of HPX mRNA (PMID 33819548)
- [Glycochenodeoxycholic Acid co-treated with Deoxycholic Acid co-treated with Chenodeoxycholic Acid co-treated with Glycodeoxycholic Acid co-treated with Glycocholic Acid co-treated with Atazanavir Sulfate] results in decreased expression of HPX mRNA (PMID 33819548)
- [Glycochenodeoxycholic Acid co-treated with Deoxycholic Acid co-treated with Chenodeoxycholic Acid co-treated with Glycodeoxycholic Acid co-treated with Glycocholic Acid co-treated with Cyclosporine] results in decreased expression of HPX mRNA (PMID 33819548)
- [Glycochenodeoxycholic Acid co-treated with Deoxycholic Acid co-treated with Chenodeoxycholic Acid co-treated with Glycodeoxycholic Acid co-treated with Glycocholic Acid co-treated with nefazodone] results in decreased expression of HPX mRNA (PMID 33819548)
- [Glycochenodeoxycholic Acid co-treated with Deoxycholic Acid co-treated with Chenodeoxycholic Acid co-treated with Glycodeoxycholic Acid co-treated with Glycocholic Acid co-treated with Tartrazine] results in decreased expression of HPX mRNA (PMID 33819548)
- [Glycochenodeoxycholic Acid co-treated with Deoxycholic Acid co-treated with Chenodeoxycholic Acid co-treated with Glycodeoxycholic Acid co-treated with Glycocholic Acid] results in decreased expression of HPX mRNA (PMID 33819548)
- [Acetaminophen co-treated with Glycochenodeoxycholic Acid co-treated with Deoxycholic Acid co-treated with Chenodeoxycholic Acid co-treated with Glycodeoxycholic Acid co-treated with Glycocholic Acid] results in decreased expression of HSD17B6 mRNA (PMID 34589561)
- [Glycochenodeoxycholic Acid co-treated with Deoxycholic Acid co-treated with Chenodeoxycholic Acid co-treated with Glycodeoxycholic Acid co-treated with Glycocholic Acid co-treated with 6-hydroxy-5-((p- sulfophenyl)azo)-2-naphthalenesulfonic acid disodium salt] results in decreased expression of HSD3B7 mRNA (PMID 33819548)
- [Glycochenodeoxycholic Acid co-treated with Deoxycholic Acid co-treated with Chenodeoxycholic Acid co-treated with Glycodeoxycholic Acid co-treated with Glycocholic Acid co-treated with Acetaminophen] results in decreased expression of HSD3B7 mRNA (PMID 33819548)
- [Glycochenodeoxycholic Acid co-treated with Deoxycholic Acid co-treated with Chenodeoxycholic Acid co-treated with Glycodeoxycholic Acid co-treated with Glycocholic Acid co-treated with Cyclosporine] results in decreased expression of HSD3B7 mRNA (PMID 33819548)
- [Atazanavir Sulfate co-treated with Glycochenodeoxycholic Acid co-treated with Deoxycholic Acid co-treated with Chenodeoxycholic Acid co-treated with Glycodeoxycholic Acid co-treated with Glycocholic Acid] results in decreased expression of HSPA5 mRNA (PMID 32152650)
- [Cyclosporine co-treated with Glycochenodeoxycholic Acid co-treated with Deoxycholic Acid co-treated with Chenodeoxycholic Acid co-treated with Glycodeoxycholic Acid co-treated with Glycocholic Acid] results in increased expression of HSPA5 mRNA (PMID 32152650)
- [Glycochenodeoxycholic Acid co-treated with Deoxycholic Acid co-treated with Chenodeoxycholic Acid co-treated with Glycodeoxycholic Acid co-treated with Glycocholic Acid] results in decreased expression of HSPA5 mRNA (PMID 32152650)
- HSPA5 protein results in decreased susceptibility to Deoxycholic Acid (PMID 12507930)
- [nefazodone co-treated with Glycochenodeoxycholic Acid co-treated with Deoxycholic Acid co-treated with Chenodeoxycholic Acid co-treated with Glycodeoxycholic Acid co-treated with Glycocholic Acid] results in increased expression of HSPA5 mRNA (PMID 32152650)
- [Triclosan co-treated with Glycochenodeoxycholic Acid co-treated with Deoxycholic Acid co-treated with Chenodeoxycholic Acid co-treated with Glycodeoxycholic Acid co-treated with Glycocholic Acid] results in increased expression of HSPA6 mRNA (PMID 34589561)
- [Cyclosporine co-treated with Glycochenodeoxycholic Acid co-treated with Deoxycholic Acid co-treated with Chenodeoxycholic Acid co-treated with Glycodeoxycholic Acid co-treated with Glycocholic Acid] results in increased expression of HSPB8 mRNA (PMID 32152650)
- [6-hydroxy-5-((p- sulfophenyl)azo)-2-naphthalenesulfonic acid disodium salt co-treated with Glycochenodeoxycholic Acid co-treated with Deoxycholic Acid co-treated with Chenodeoxycholic Acid co-treated with Glycodeoxycholic Acid co-treated with Glycocholic Acid] results in increased expression of HTATIP2 mRNA (PMID 34589561)
- HTRA1 protein affects the susceptibility to Deoxycholic Acid (PMID 12507930)
- [Glycochenodeoxycholic Acid co-treated with Deoxycholic Acid co-treated with Chenodeoxycholic Acid co-treated with Glycodeoxycholic Acid co-treated with Glycocholic Acid co-treated with Atazanavir Sulfate] results in increased expression of IER3 mRNA (PMID 33819548)
- [Glycochenodeoxycholic Acid co-treated with Deoxycholic Acid co-treated with Chenodeoxycholic Acid co-treated with Glycodeoxycholic Acid co-treated with Glycocholic Acid co-treated with Cyclosporine] results in increased expression of IER3 mRNA (PMID 33819548)
- [Glycochenodeoxycholic Acid co-treated with Deoxycholic Acid co-treated with Chenodeoxycholic Acid co-treated with Glycodeoxycholic Acid co-treated with Glycocholic Acid co-treated with nefazodone] results in increased expression of IER3 mRNA (PMID 33819548)
- [Glycochenodeoxycholic Acid co-treated with Deoxycholic Acid co-treated with Chenodeoxycholic Acid co-treated with Glycodeoxycholic Acid co-treated with Glycocholic Acid co-treated with 6-hydroxy-5-((p- sulfophenyl)azo)-2-naphthalenesulfonic acid disodium salt] results in decreased expression of IFI16 mRNA (PMID 33819548)
- [Glycochenodeoxycholic Acid co-treated with Deoxycholic Acid co-treated with Chenodeoxycholic Acid co-treated with Glycodeoxycholic Acid co-treated with Glycocholic Acid co-treated with Atazanavir Sulfate] results in increased expression of IFI16 mRNA (PMID 33819548)
- [Glycochenodeoxycholic Acid co-treated with Deoxycholic Acid co-treated with Chenodeoxycholic Acid co-treated with Glycodeoxycholic Acid co-treated with Glycocholic Acid co-treated with Cyclosporine] results in increased expression of IFI16 mRNA (PMID 33819548)
- [Glycochenodeoxycholic Acid co-treated with Deoxycholic Acid co-treated with Chenodeoxycholic Acid co-treated with Glycodeoxycholic Acid co-treated with Glycocholic Acid co-treated with nefazodone] results in increased expression of IFI16 mRNA (PMID 33819548)
- [Glycochenodeoxycholic Acid co-treated with Deoxycholic Acid co-treated with Chenodeoxycholic Acid co-treated with Glycodeoxycholic Acid co-treated with Glycocholic Acid co-treated with Tartrazine] results in increased expression of IFI16 mRNA (PMID 33819548)
- [Glycochenodeoxycholic Acid co-treated with Deoxycholic Acid co-treated with Chenodeoxycholic Acid co-treated with Glycodeoxycholic Acid co-treated with Glycocholic Acid co-treated with Acetaminophen] results in decreased expression of IFI27 mRNA (PMID 33819548)
- [Glycochenodeoxycholic Acid co-treated with Deoxycholic Acid co-treated with Chenodeoxycholic Acid co-treated with Glycodeoxycholic Acid co-treated with Glycocholic Acid co-treated with Atazanavir Sulfate] results in increased expression of IFI27 mRNA (PMID 33819548)
- [Glycochenodeoxycholic Acid co-treated with Deoxycholic Acid co-treated with Chenodeoxycholic Acid co-treated with Glycodeoxycholic Acid co-treated with Glycocholic Acid co-treated with Cyclosporine] results in increased expression of IFI27 mRNA (PMID 33819548)
- [Glycochenodeoxycholic Acid co-treated with Deoxycholic Acid co-treated with Chenodeoxycholic Acid co-treated with Glycodeoxycholic Acid co-treated with Glycocholic Acid co-treated with nefazodone] results in increased expression of IFI27 mRNA (PMID 33819548)
- [Glycochenodeoxycholic Acid co-treated with Deoxycholic Acid co-treated with Chenodeoxycholic Acid co-treated with Glycodeoxycholic Acid co-treated with Glycocholic Acid co-treated with Tartrazine] results in increased expression of IFI27 mRNA (PMID 33819548)
- [Glycochenodeoxycholic Acid co-treated with Deoxycholic Acid co-treated with Chenodeoxycholic Acid co-treated with Glycodeoxycholic Acid co-treated with Glycocholic Acid] results in increased expression of IFI27 mRNA (PMID 33819548)
- [Triclosan co-treated with Glycochenodeoxycholic Acid co-treated with Deoxycholic Acid co-treated with Chenodeoxycholic Acid co-treated with Glycodeoxycholic Acid co-treated with Glycocholic Acid] results in increased expression of IFI27 mRNA (PMID 34589561)
- [Triclosan co-treated with Glycochenodeoxycholic Acid co-treated with Deoxycholic Acid co-treated with Chenodeoxycholic Acid co-treated with Glycodeoxycholic Acid co-treated with Glycocholic Acid] results in increased expression of IFI44 mRNA (PMID 34589561)
- [Triclosan co-treated with Glycochenodeoxycholic Acid co-treated with Deoxycholic Acid co-treated with Chenodeoxycholic Acid co-treated with Glycodeoxycholic Acid co-treated with Glycocholic Acid] results in increased expression of IFI44L mRNA (PMID 34589561)
- [Triclosan co-treated with Glycochenodeoxycholic Acid co-treated with Deoxycholic Acid co-treated with Chenodeoxycholic Acid co-treated with Glycodeoxycholic Acid co-treated with Glycocholic Acid] results in increased expression of IFI6 mRNA (PMID 34589561)
- [Triclosan co-treated with Glycochenodeoxycholic Acid co-treated with Deoxycholic Acid co-treated with Chenodeoxycholic Acid co-treated with Glycodeoxycholic Acid co-treated with Glycocholic Acid] results in increased expression of IFIT1 mRNA (PMID 34589561)
- [Triclosan co-treated with Glycochenodeoxycholic Acid co-treated with Deoxycholic Acid co-treated with Chenodeoxycholic Acid co-treated with Glycodeoxycholic Acid co-treated with Glycocholic Acid] results in increased expression of IFIT3 mRNA (PMID 34589561)
- [Triclosan co-treated with Glycochenodeoxycholic Acid co-treated with Deoxycholic Acid co-treated with Chenodeoxycholic Acid co-treated with Glycodeoxycholic Acid co-treated with Glycocholic Acid] results in increased expression of IFITM1 mRNA (PMID 34589561)
- [Acetaminophen co-treated with Glycochenodeoxycholic Acid co-treated with Deoxycholic Acid co-treated with Chenodeoxycholic Acid co-treated with Glycodeoxycholic Acid co-treated with Glycocholic Acid] results in increased expression of IFRD1 mRNA (PMID 34589561)
- [Glycochenodeoxycholic Acid co-treated with Deoxycholic Acid co-treated with Chenodeoxycholic Acid co-treated with Glycodeoxycholic Acid co-treated with Glycocholic Acid] results in increased expression of IGF1 mRNA (PMID 34589561)
- [Glycochenodeoxycholic Acid co-treated with Deoxycholic Acid co-treated with Chenodeoxycholic Acid co-treated with Glycodeoxycholic Acid co-treated with Glycocholic Acid co-treated with 6-hydroxy-5-((p- sulfophenyl)azo)-2-naphthalenesulfonic acid disodium salt] results in increased expression of IGFBP1 mRNA (PMID 33819548)
- [Glycochenodeoxycholic Acid co-treated with Deoxycholic Acid co-treated with Chenodeoxycholic Acid co-treated with Glycodeoxycholic Acid co-treated with Glycocholic Acid co-treated with Acetaminophen] results in decreased expression of IGFBP1 mRNA (PMID 33819548)
- [Glycochenodeoxycholic Acid co-treated with Deoxycholic Acid co-treated with Chenodeoxycholic Acid co-treated with Glycodeoxycholic Acid co-treated with Glycocholic Acid co-treated with Atazanavir Sulfate] results in increased expression of IGFBP1 mRNA (PMID 33819548)
- [Glycochenodeoxycholic Acid co-treated with Deoxycholic Acid co-treated with Chenodeoxycholic Acid co-treated with Glycodeoxycholic Acid co-treated with Glycocholic Acid co-treated with Cyclosporine] results in increased expression of IGFBP1 mRNA (PMID 33819548)
- [Glycochenodeoxycholic Acid co-treated with Deoxycholic Acid co-treated with Chenodeoxycholic Acid co-treated with Glycodeoxycholic Acid co-treated with Glycocholic Acid co-treated with nefazodone] results in increased expression of IGFBP1 mRNA (PMID 33819548)
- [Glycochenodeoxycholic Acid co-treated with Deoxycholic Acid co-treated with Chenodeoxycholic Acid co-treated with Glycodeoxycholic Acid co-treated with Glycocholic Acid] results in decreased expression of IGFBP1 mRNA (PMID 33819548)
- [Acetaminophen co-treated with Glycochenodeoxycholic Acid co-treated with Deoxycholic Acid co-treated with Chenodeoxycholic Acid co-treated with Glycodeoxycholic Acid co-treated with Glycocholic Acid] results in increased expression of IGFBP3 mRNA (PMID 34589561)
- [Glycochenodeoxycholic Acid co-treated with Deoxycholic Acid co-treated with Chenodeoxycholic Acid co-treated with Glycodeoxycholic Acid co-treated with Glycocholic Acid co-treated with 6-hydroxy-5-((p- sulfophenyl)azo)-2-naphthalenesulfonic acid disodium salt] results in increased expression of IL1R1 mRNA (PMID 33819548)
- [Glycochenodeoxycholic Acid co-treated with Deoxycholic Acid co-treated with Chenodeoxycholic Acid co-treated with Glycodeoxycholic Acid co-treated with Glycocholic Acid co-treated with Acetaminophen] results in increased expression of IL1R1 mRNA (PMID 33819548)
- [Glycochenodeoxycholic Acid co-treated with Deoxycholic Acid co-treated with Chenodeoxycholic Acid co-treated with Glycodeoxycholic Acid co-treated with Glycocholic Acid co-treated with Tartrazine] results in increased expression of IL1R1 mRNA (PMID 33819548)
- [Glycochenodeoxycholic Acid co-treated with Deoxycholic Acid co-treated with Chenodeoxycholic Acid co-treated with Glycodeoxycholic Acid co-treated with Glycocholic Acid co-treated with Triclosan] results in increased expression of IL1R1 mRNA (PMID 33819548)
- [Tartrazine co-treated with Glycochenodeoxycholic Acid co-treated with Deoxycholic Acid co-treated with Chenodeoxycholic Acid co-treated with Glycodeoxycholic Acid co-treated with Glycocholic Acid] results in increased expression of IL1RL1 mRNA (PMID 34589561)
- [Glycochenodeoxycholic Acid co-treated with Deoxycholic Acid co-treated with Chenodeoxycholic Acid co-treated with Glycodeoxycholic Acid co-treated with Glycocholic Acid co-treated with 6-hydroxy-5-((p- sulfophenyl)azo)-2-naphthalenesulfonic acid disodium salt] results in decreased expression of IL6 mRNA (PMID 33819548)
- [Glycochenodeoxycholic Acid co-treated with Deoxycholic Acid co-treated with Chenodeoxycholic Acid co-treated with Glycodeoxycholic Acid co-treated with Glycocholic Acid co-treated with Atazanavir Sulfate] results in decreased expression of IL6 mRNA (PMID 33819548)
- [Glycochenodeoxycholic Acid co-treated with Deoxycholic Acid co-treated with Chenodeoxycholic Acid co-treated with Glycodeoxycholic Acid co-treated with Glycocholic Acid co-treated with Cyclosporine] results in increased expression of IL6 mRNA (PMID 33819548)
- [Glycochenodeoxycholic Acid co-treated with Deoxycholic Acid co-treated with Chenodeoxycholic Acid co-treated with Glycodeoxycholic Acid co-treated with Glycocholic Acid] results in decreased expression of IL6 mRNA (PMID 33819548)
- [Tartrazine co-treated with Glycochenodeoxycholic Acid co-treated with Deoxycholic Acid co-treated with Chenodeoxycholic Acid co-treated with Glycodeoxycholic Acid co-treated with Glycocholic Acid] results in increased expression of IL6 mRNA (PMID 34589561)
- [Glycochenodeoxycholic Acid co-treated with Deoxycholic Acid co-treated with Chenodeoxycholic Acid co-treated with Glycodeoxycholic Acid co-treated with Glycocholic Acid] results in decreased expression of INHBA mRNA (PMID 34589561)
- [6-hydroxy-5-((p- sulfophenyl)azo)-2-naphthalenesulfonic acid disodium salt co-treated with Glycochenodeoxycholic Acid co-treated with Deoxycholic Acid co-treated with Chenodeoxycholic Acid co-treated with Glycodeoxycholic Acid co-treated with Glycocholic Acid] results in increased expression of INSC mRNA (PMID 34589561)
- [Triclosan co-treated with Glycochenodeoxycholic Acid co-treated with Deoxycholic Acid co-treated with Chenodeoxycholic Acid co-treated with Glycodeoxycholic Acid co-treated with Glycocholic Acid] results in increased expression of ISG15 mRNA (PMID 34589561)
- [Glycochenodeoxycholic Acid co-treated with Deoxycholic Acid co-treated with Chenodeoxycholic Acid co-treated with Glycodeoxycholic Acid co-treated with Glycocholic Acid] results in increased expression of ITIH3 mRNA (PMID 34589561)
- [Triclosan co-treated with Glycochenodeoxycholic Acid co-treated with Deoxycholic Acid co-treated with Chenodeoxycholic Acid co-treated with Glycodeoxycholic Acid co-treated with Glycocholic Acid] results in increased expression of ITIH3 mRNA (PMID 34589561)
- [Atazanavir Sulfate co-treated with Glycochenodeoxycholic Acid co-treated with Deoxycholic Acid co-treated with Chenodeoxycholic Acid co-treated with Glycodeoxycholic Acid co-treated with Glycocholic Acid] results in increased expression of JUN mRNA (PMID 32152650)
- [Cyclosporine co-treated with Glycochenodeoxycholic Acid co-treated with Deoxycholic Acid co-treated with Chenodeoxycholic Acid co-treated with Glycodeoxycholic Acid co-treated with Glycocholic Acid] results in increased expression of JUN mRNA (PMID 32152650)
- [Glycochenodeoxycholic Acid co-treated with Deoxycholic Acid co-treated with Chenodeoxycholic Acid co-treated with Glycodeoxycholic Acid co-treated with Glycocholic Acid co-treated with 6-hydroxy-5-((p- sulfophenyl)azo)-2-naphthalenesulfonic acid disodium salt] results in increased expression of JUN mRNA (PMID 33819548)
- [Glycochenodeoxycholic Acid co-treated with Deoxycholic Acid co-treated with Chenodeoxycholic Acid co-treated with Glycodeoxycholic Acid co-treated with Glycocholic Acid co-treated with Acetaminophen] results in increased expression of JUN mRNA (PMID 33819548)
- [Glycochenodeoxycholic Acid co-treated with Deoxycholic Acid co-treated with Chenodeoxycholic Acid co-treated with Glycodeoxycholic Acid co-treated with Glycocholic Acid co-treated with Tartrazine] results in decreased expression of JUN mRNA (PMID 33819548)
- [Glycochenodeoxycholic Acid co-treated with Deoxycholic Acid co-treated with Chenodeoxycholic Acid co-treated with Glycodeoxycholic Acid co-treated with Glycocholic Acid co-treated with Tartrazine] results in increased expression of JUN mRNA (PMID 33819548)
- [Glycochenodeoxycholic Acid co-treated with Deoxycholic Acid co-treated with Chenodeoxycholic Acid co-treated with Glycodeoxycholic Acid co-treated with Glycocholic Acid co-treated with Triclosan] results in increased expression of JUN mRNA (PMID 33819548)
- [Glycochenodeoxycholic Acid co-treated with Deoxycholic Acid co-treated with Chenodeoxycholic Acid co-treated with Glycodeoxycholic Acid co-treated with Glycocholic Acid] results in increased expression of JUN mRNA (PMID 32152650)
- [nefazodone co-treated with Glycochenodeoxycholic Acid co-treated with Deoxycholic Acid co-treated with Chenodeoxycholic Acid co-treated with Glycodeoxycholic Acid co-treated with Glycocholic Acid] results in increased expression of JUN mRNA (PMID 32152650)
- [Atazanavir Sulfate co-treated with Glycochenodeoxycholic Acid co-treated with Deoxycholic Acid co-treated with Chenodeoxycholic Acid co-treated with Glycodeoxycholic Acid co-treated with Glycocholic Acid] results in increased expression of JUND mRNA (PMID 32152650)
- [Cyclosporine co-treated with Glycochenodeoxycholic Acid co-treated with Deoxycholic Acid co-treated with Chenodeoxycholic Acid co-treated with Glycodeoxycholic Acid co-treated with Glycocholic Acid] results in increased expression of JUND mRNA (PMID 32152650)
